Kinetic measurements of one enzymatic reaction
Mus musculus: enzyme, Slc26a6 (Q8CIW6). Source: Role of anion exchange transporter PAT1 (SLC26A6) in intestinal absorption of organic anions (PMID 15203903).
  - forward direction; tissue kidney; rate law Michaelis-Menten; recombinant; pH 7.4, 32 °C; Vmax 8.22e-06 ± 7.4e-07 mol s^-1 g^-1, Km(Formate) 0.00387 ± 0.00075 M, concentration(Formate) 7.1e-06 to 0.02 M

Reaction: Cl- + Formate <-> Cl- + Formate (SABIO-RK)